Caption: Vatiamide biosynthetic pathway vat in Moorea producens ASI16Jul14-2; biosynthetic genes for 7/8 in yellow. Three VatM/VatP cognate NRPS module partners and their subsequent PKS or NRPS cassettes highlighted as follows: pink 1/2, green 3/4, and blue 5/6, with colored arrows at top indicating transmittal of 7/8 to VatN, VatP, and VatS, respectively. ACP; acyl carrier protein, AmT; amidotransferase, FACL; fatty-acid CoA ligase, OMT; O-methyltransferase, T; thiolase, TE; thioesterase ().
Paper: Nature’s combinatorial biosynthesis produces vatiamides A-F. Nathan A. Moss, et al. Angew Chem Int Ed Engl. ;58(27):9027-9031. PMC6626303, F2
Pathway figure: Vatiamide biosynthetic pathway vat in Moorea producens ASI16Jul14-2; biosynthetic genes for 7/8 in yellow
